Left side:
- 2'-deoxyguanosine (inside): CHEBI:17172; formula C10H13N5O4, charge 0; SMILES Nc1nc2c(ncn2[C@H]2C[C@H](O)[C@@H](CO)O2)c(=O)[nH]1
Right side:
- 2'-deoxyguanosine (outside): CHEBI:17172; formula C10H13N5O4, charge 0; SMILES Nc1nc2c(ncn2[C@H]2C[C@H](O)[C@@H](CO)O2)c(=O)[nH]1
Reaction SMILES (left to right): NC1=NC2=C(N=CN2[C@H]2C[C@H](O)[C@@H](CO)O2)C(=O)N1>>NC1=NC2=C(N=CN2[C@H]2C[C@H](O)[C@@H](CO)O2)C(=O)N1
Status: approved, transport across a membrane, chemically balanced.

Enzymes curated in Swiss-Prot (7 proteins, 7 organisms):
- Homo sapiens (Human): SLC22A7, Solute carrier family 22 member 7 (Q9Y694; experimental; PMID:18216183)
- Bos taurus (Bovine): SLC22A7, Solute carrier family 22 member 7 (A6QLW8; by similarity)
- Mus musculus (Mouse): Slc22a7, Solute carrier family 22 member 7 (Q91WU2; by similarity)
- Oryctolagus cuniculus (Rabbit): SLC22A7, Solute carrier family 22 member 7 (Q3YAW7; by similarity)
- Pongo abelii (Sumatran orangutan) (Pongo pygmaeus abelii): SLC22A7, Solute carrier family 22 member 7 (Q5R540; by similarity)
- Rattus norvegicus (Rat): Slc22a7, Solute carrier family 22 member 7 (Q5RLM2; by similarity)
- Sus scrofa (Pig): SLC22A7, Solute carrier family 22 member 7 (Q1RPP5; by similarity)

Literature: PMID:18216183

These participants make up RHEA:76215: 2'-deoxyguanosine(in) = 2'-deoxyguanosine(out)
